FEM1B
Organism: Homo sapiens

Complexes listed under this subunit:
FEM1B x2 [PDB; PDB:6lbf]
CUX1, FEM1B [PDB; PDB:8wqi]
PLD6, FEM1B [PDB; PDB:9lkx]
CCDC89, FEM1B [PDB; PDB:8wqd]